DLG5 (discs, large homolog 5 (Drosophila))
Signalling relations curated in SPIKE. Organism: Homo sapiens.

- Interacts with: PFN1 (IP) [PMID 16169070]; CD81 (IP) [PMID 16169070]; BTBD10 (Y2H) [PMID 16169070, 17145710]; DLST (IP) [PMID 16169070]; TERF1 (IP) [PMID 16169070]; SORBS3 [PMID 12657639]